SynGO synapse annotation of Chrm2
Organism: Rattus norvegicus
Type: Gene Ontology causal activity model
Rationale: Fig.5: "Electron micrographs demonstrating the subcellular localization of m2 receptor protein" - " Electron micrograph of a rare somatic synapse between an unlabeled axon terminal (a) and an m2-immunoreactive neuron (~2). Reaction product is not present postsynaptically but is plentiful outside the region of this synapse (arrows)." - "D, Junctional complex (arrow) binding two m2-immunoreactive dendrites. The junctional densities appear intensely immunoreactive." - "F, m2-positive axon terminal (a) and preterminal axon (arrow). Synaptic vesicles appear to be surrounded by reaction product." - A junctional complex is not a synapse. - Based on the known transmembrane topology of the protein, the "integral component of ... membrane" term was chosen.. Experimental description: "Twelve young adult male Sprague-Dawley (Harlan) rats were deeply anesthetized ..."
Gene products: Chrm2

Annotated activities:
1. activity of Chrm2 [electron microscopy, immunodetection assay: PMID 8182478]
   occurs in: postsynaptic membrane (part of glutamatergic synapse (part of striatum)) [PMID 8182478]